Pathway figure: Epidermal Growth Factor Protects Against High Glucose-Induced Podocyte Injury Possibly via Modulation of Autophagy and PI3K/AKT/mTOR Signaling Pathway Through DNA Methylation
Paper: Epidermal Growth Factor Protects Against High Glucose-Induced Podocyte Injury Possibly via Modulation of Autophagy and PI3K/AKT/mTOR Signaling Pathway Through DNA Methylation. Yan Sun, et al. Diabetes Metab Syndr Obes. 2021;14:2255-2268. PMC8149214, F5
Candidate Homo sapiens genes, from OCR of the figure and alias matching: MTOR, JAK2, TEK, F2R
Candidate Mus musculus genes, from OCR of the figure and alias matching: Mtor, Jak2, Tek, F2r

Caption: The PPI network of methylation regulated by EGF. (A). PPI interaction network analysis of 2320 methylated genes; (B). PPI interaction network of genes enriched in PI3K/Akt/mTOR pathways.
